Reactions of EC class 3.9.1 outside named pathways (BKMS-react)

- phosphoamidase (EC 3.9.1.1): N-phosphocreatine + H2O = creatine + phosphate
   note: natural substrates
   ids: KEGG R01882; MetaCyc PHOSPHOAMIDASE-RXN; BRENDA BR26145
- protein arginine phosphatase (EC 3.9.1.2): a [protein]-Nomega-phospho-L-arginine + H2O = a [protein]-L-arginine + phosphate
   note: natural substrates, protein
   ids: MetaCyc RXN8J2-139; BRENDA BR51156
- phosphohistidine phosphatase (EC 3.9.1.3): a [protein]-N-phospho-L-histidine + H2O = a [protein]-L-histidine + phosphate
   note: natural substrates, protein
   ids: MetaCyc RXN-17133; BRENDA BR51623,BS434907
- phosphoamidase (EC 3.9.1.1): O-phospho-L-tyrosine + H2O = L-tyrosine + phosphate
   note: natural substrates
   ids: MetaCyc RXN-14534; SABIO-RK 13055,9571; BRENDA BS165625
-  (EC 3.9.1): adenosine 5'-phosphoramidate + H2O = AMP + NH3
   note: natural substrates
   ids: MetaCyc RXN-12584; SABIO-RK 12832; BRENDA BS402401
- phosphohistidine phosphatase (EC 3.9.1.3): Protein N(pi)-phospho-L-histidine + H2O <=> Protein histidine + Orthophosphate
   note: natural substrates
   ids: 
- phosphohistidine phosphatase (EC 3.9.1.3): Protein N(tau)-phospho-L-histidine + H2O <=> Protein histidine + Orthophosphate
   note: natural substrates
   ids: 
- phosphohistidine phosphatase (EC 3.9.1.3): [protein]-Npi-phospho-L-histidine + H2O = [protein]-L-histidine + phosphate
   note: natural substrates, protein
   ids: MetaCyc RXN-17131
- phosphohistidine phosphatase (EC 3.9.1.3): [protein]-Ntau-phospho-L-histidine + H2O = [protein]-L-histidine + phosphate
   note: natural substrates, protein
   ids: MetaCyc RXN-17132
-  (EC 3.9.1): GMP-N-epsilon-(N-alpha-acetyl lysine methyl ester) 5'-phosphoramidate + H2O = GMP + N-alpha-acetyl lysine methyl ester
   note: natural substrates
   ids: MetaCyc RXN0-4121
- phosphohistidine phosphatase (EC 3.9.1.3): [histone H4]-N-phospho-L-histidine + H2O = [histone H4]-L-histidine + phosphate
   note: natural substrates
   ids: BRENDA BS434900
- phosphoamidase (EC 3.9.1.1): phosphoramidate + H2O = NH4+ + phosphate
   note: natural substrates
   ids: BRENDA BS165617
- phosphohistidine phosphatase (EC 3.9.1.3): a [CheA protein]-N-phospho-L-histidine + H2O = a [CheA protein]-L-histidine + phosphate
   note: natural substrates, generic
   ids: BRENDA BS434577
- phosphohistidine phosphatase (EC 3.9.1.3): [ATP-citrate lyase]-N-phospho-L-histidine + H2O = [ATP-citrate lyase]-L-histidine + phosphate
   note: natural substrates
   ids: BRENDA BS434895
- phosphohistidine phosphatase (EC 3.9.1.3): [histidine kinase ArcB]-N-phospho-L-histidine + H2O = [histidine kinase ArcB]-L-histidine + phosphate
   note: natural substrates
   ids: BRENDA BS434899
- phosphohistidine phosphatase (EC 3.9.1.3): [KCa3.1 channel protein]-N-phospho-L-histidine + H2O = [KCa3.1 channel protein]-L-histidine + phosphate
   note: natural substrates
   ids: BRENDA BS434902
- phosphohistidine phosphatase (EC 3.9.1.3): [beta-subunit of heterotrimeric G-protein]-N-phospho-L-histidine + H2O = [beta-subunit of heterotrimeric G-protein]-L-histidine + phosphate
   note: natural substrates
   ids: BRENDA BS454695
- phosphohistidine phosphatase (EC 3.9.1.3): [cation channel SK4]-N-phospho-L-histidine + H2O = [cation channel SK4]-L-histidine + phosphate
   note: natural substrates
   ids: BRENDA BS454697
- protein arginine phosphatase (EC 3.9.1.2): [chaperone Tig]-Nomega-phospho-L-arginine + H2O = [chaperone Tig]-L-arginine + phosphate
   note: natural substrates
   ids: BRENDA BS454699
- phosphohistidine phosphatase (EC 3.9.1.3): [Escherichia coli histidine kinase ArcB]-N-phospho-L-histidine + H2O = [Escherichia coli histidine kinase ArcB]-L-histidine + phosphate
   note: natural substrates, generic
   ids: BRENDA BS454716
- phosphohistidine phosphatase (EC 3.9.1.3): [nucleoside diphosphate kinase B]-N-phospho-L-histidine + H2O = [nucleoside diphosphate kinase B]-L-histidine + phosphate
   note: natural substrates, generic
   ids: BRENDA BS454730
- protein arginine phosphatase (EC 3.9.1.2): [sigma factor A]-Nomega-phospho-L-arginine + H2O = [sigma factor A]-L-arginine + phosphate
   note: natural substrates, generic
   ids: BRENDA BS454735
- phosphohistidine phosphatase (EC 3.9.1.3): [TRP channel protein TRPV5]-N-phospho-L-histidine + H2O = [TRP channel protein TRPV5]-L-histidine + phosphate
   note: natural substrates
   ids: BRENDA BS454736